pathway: Cyanoamino acid metabolism

ModelSEED model template for archaea, version 6. Each reaction is followed by the functional roles that bring it into a model.

NADPH + O2 + L-Tyrosine => H2O + NADP + N-Hydroxy-L-tyrosine (rxn00523; conditional)
NADPH + O2 + H+ + N-Hydroxy-L-tyrosine => H2O + NADP + N,N-Dihydroxy-L-tyrosine (rxn03082; conditional)
H+ + N,N-Dihydroxy-L-tyrosine => H2O + CO2 + (Z)-4-Hydroxyphenylacetaldehyde-oxime (rxn04971; conditional)
NADPH + O2 + H+ + (Z)-4-Hydroxyphenylacetaldehyde-oxime => 2 H2O + NADP + (S)-4-Hydroxymandelonitrile (rxn03993; conditional)
(S)-4-Hydroxymandelonitrile <=> HCN + p-Hydroxybenzaldehyde (rxn01935; conditional)
Formamide <=> H2O + HCN (rxn01023; conditional)
L-Asparagine <=> H2O + L-3-Cyanoalanine (rxn00937; conditional)
2 H2O + L-3-Cyanoalanine <=> NH3 + L-Aspartate (rxn00343; conditional)
H2O + (R)-Prunasin <=> D-Glucose + Mandelonitrile (rxn01860; conditional)
Mandelonitrile <=> HCN + Benzaldehyde (rxn01296; conditional)
NH3 + Acetaldehyde + HCN <=> H2O + H+ + alpha-Aminopropiononitrile (rxn01024; gapfilling)
2 H2O + H+ + alpha-Aminopropiononitrile <=> NH3 + L-Alanine (rxn09519; gapfilling)
2 H2O + H+ + alpha-Aminopropiononitrile <=> NH3 + Alanine (rxn02525; conditional)
UDP + Linamarin <=> UDP-glucose + Acetone cyanhydrin (rxn02589; conditional)
Acetone cyanhydrin <=> HCN + Acetone (rxn01131; conditional)
NH3 + HCN + 4-Oxobutanoate <=> H2O + H+ + 4-Amino-4-cyanobutanoic acid (rxn01206; gapfilling)
2 H2O + H+ + 4-Amino-4-cyanobutanoic acid <=> NH3 + L-Glutamate (rxn01377; conditional)
L-Glutamate + L-3-Cyanoalanine <=> H2O + gamma-Glutamyl-beta-cyanoalanine (rxn02791; conditional)
  requires: Gamma-glutamyltranspeptidase (EC 2.3.2.2)
(Z)-Phenylacetaldehyde oxime <=> H2O + Benzyl cyanide (rxn07454; conditional)
D-Glucose + (R)-Prunasin <=> H2O + (R)-Amygdalin (rxn02139; conditional)
L-Cysteine + HCN <=> H+ + H2S + L-3-Cyanoalanine (rxn02516; conditional)
H+ + L-3-Cyanoalanine => CO2 + 3-Aminopropiononitrile (rxn04465; conditional)
L-Glutamate + 3-Aminopropiononitrile <=> H2O + gamma-Glutamyl-3-aminopropiononitrile (rxn14123; conditional)
UDP-glucose + (S)-4-Hydroxymandelonitrile <=> UDP + Dhurrin (rxn02991; conditional)